De novo transcriptome profile of coccolithophorid alga Emiliania huxleyi CCMP371 at different calcium concentrations with proteome analysis
De novo transcriptome profile of coccolithophorid alga Emiliania huxleyi CCMP371 at different calcium concentrations with proteome analysis. Onyou Nam, et al. PLoS One. 2019;14(8):e0221938. PMC6715215, F7

This calcification-related model is suggested based on previously reported studies [, , , ]. The ABC family transporters (yellow, upper-left) were mostly included in the ‘secondary metabolites biosynthesis, transport, and catabolism’ of the KOG-enriched cluster. The LTRPC family cation channel (JGI ID 460292) and Ca2+-pump (JGI ID 466567) (red, upper-middle) were up- and down-regulated, respectively, at the ambient Ca2+ concentration relative to limited Ca2+ concentrations. Furthermore the HCO3- transporter solute carrier 4 families (JGI ID 436956, 466232) (green, upper-right) are described in this study. The delta CA (JGI ID 195575) (dark red, upper-right) was the only up-regulated carbonic anhydrase in this study. The gene expression of the fibrillins and related proteins containing Ca2+-binding EGF-like domains (JGI ID 118025, 463266) (orange, upper right-hand corner) was also up-regulated at ambient Ca2+ concentration relative to the limited Ca2+ concentrations. The eukaryotic translation initiation factors (eIFs) (eIF4A: JGI ID 312754, eIF2α: JGI ID 366908) (orange, lower-right) were up-regulated at the ambient Ca2+ concentration relative to the limited Ca2+ concentrations as well. The eIFs have the potential to regulate the signaling pathway related to calcification at different calcium concentrations. The molecular chaperones (orange, lower-middle) BiP (JGI ID 442092), BCS1 (JGI ID 369425) and Ero1 (JGI ID 461210) are also possible factors in the calcification process.
